GOLGA3: innate immunity interactions
Curated in InnateDB. Organism: Homo sapiens.

- GOLGA3 interacts with ELAVL1 (physical association; GOLGA3 rna). anti bait coimmunoprecipitation, epithelial cell, cervical cancer cell line, PMID 19322201
- GOLGA3 interacts with GOPC (physical association). two hybrid, PMID 15951434; anti tag coimmunoprecipitation, epithelial cell, cervical cancer cell line, PMID 15951434
- GOLGA3 physically interacts with GOPC (physical interaction). pull down, PMID 15951434
- ZSCAN1 interacts with GOLGA3 (physical association). anti tag coimmunoprecipitation, epithelial cell, embryonic kidney cell line, PMID 26186194